# malonyl-CoA:4-coumaroyl-CoA malonyltransferase (cyclizing, reducing)
KEGG reaction R06568

[Equation]
p-Coumaroyl-CoA + 3 Malonyl-CoA + NADPH + H+ <=> Isoliquiritigenin + 4 CoA + 3 CO2 + NADP+ + H2O

[Compounds]
* H2O (C00001, H2O)
* NADPH (C00005, C21H30N7O17P3)
* NADP+ (C00006, C21H29N7O17P3)
* CoA (C00010, C21H36N7O16P3S)
* CO2 (C00011, CO2)
* H+ (C00080, H)
* Malonyl-CoA (C00083, C24H38N7O19P3S)
* p-Coumaroyl-CoA (C00223, C30H42N7O18P3S)
* Isoliquiritigenin (C08650, C15H12O4)

[Substrate-product pairs]
* NADPH / NADP+ (RC00001)
* CoA / Malonyl-CoA (RC00004)
* CoA / p-Coumaroyl-CoA (RC00004)
* p-Coumaroyl-CoA / Isoliquiritigenin (RC02726)

[Pathways]
* Flavonoid biosynthesis (map00941)
* Metabolic pathways (map01100)
* Biosynthesis of secondary metabolites (map01110)

[Modules]
* Flavanone biosynthesis, p-coumaroyl-CoA => liquiritigenin (M00940)

[Enzymes]
* 6'-deoxychalcone synthase (EC 2.3.1.170)

[Orthologs]
* chalcone synthase (CHS, K00660): Arabidopsis TT4
* chalcone reductase (CHR, K08243)

[Cross-references]
* RHEA: 10587
